Protein complexes predicted from mass spectrometry experiments, hu.MAP 3.0, confidence level 6 of 6 (1 is the highest)
Organism: Homo sapiens
Each line gives the genes, then the name.

TNFAIP1, DCUN1D2, MTURN, KCTD13, BTBD9, USP25 -> Complex 14727.1
NIPAL1, CCDC126, TMEM41A, TBC1D23, TMEM248 -> Complex 14728.1
PRRT4, PITPNM1, RASSF3, SLC22A15, OSBP2, OSBPL10, PITPNM3, PITPNM2, OSBPL2, RASSF1 -> Complex 14729.1
COL4A6, UQCC4, SLC38A12, CHODL -> Complex 14730.1
CCL14, DNLZ, SERPINB11 -> Complex 14731.1
OGA, FMO5, RIDA, FMO1 -> Complex 14732.1
CHGA, PLIN5, SAPCD2, CBY2 -> Complex 14733.1
CD8A, UBE2A, UBE2B, ZNF200, ANKDD1A, TASOR2, SLF2, SMC5, EID3, SIMC1, NSMCE1, ESAM, ZNF597, NSMCE2, NSMCE3, SMC6, MPHOSPH8, SLF1, RAD18, NSMCE4A -> Complex 14734.1
N4BP1, USP2, NPSR1, IL38 -> Complex 14735.1
TRIM38, PRSS48, PDF -> Complex 14736.1
SPRED2, PPCS -> Complex 14737.1
ICAM1, CPNE1, NMNAT2, TMPRSS5 -> Complex 14738.1
CHAD, KERA, CNPY4, RXFP2 -> Complex 14739.1
AQP1, HECTD2, PLPP4, TIPARP, PARP9, BOLL, DTX3L, RNF166, PARP12, PARP11, RNF114 -> Complex 14741.1
HMGN2, CD96, GBE1 -> Complex 14742.1
MT-ND3, TRMT5, TBL1Y, TRIT1 -> Complex 14743.1
MAP2K1, KSR2, KSR1 -> Complex 14744.1
CRYAA, FAM89B, NYNRIN -> Complex 14745.1
NUDT6, SETMAR, NRGN, TRIM62, YJU2 -> Complex 14746.1
CDK20, FOXJ1, TBC1D32, CFAP20 -> Complex 14747.1
HOXA9, HES1, HES6, SP140L, GPATCH2L, KLF13 -> Complex 14748.1
GMDS, PAGE4, FCHSD2, TNKS, SHMT2, BRCC3, ABRAXAS2, ABRAXAS1, C9orf85, UIMC1, TNKS2, BABAM1, BABAM2 -> Complex 14749.1
HMGB3, EDF1, FAM50A, ZBTB6, API5, ZFHX2, FAM50B -> Complex 14750.1
PPM1F, CPT1C -> Complex 14751.1
NEURL1B, SEMA3A, DNAAF19, EMID1, TBC1D2 -> Complex 14752.1
CTSE, RBM38 -> Complex 14753.1
CALU, WNT1, ADM, MYO7A, RCN1 -> Complex 14754.1
USP9Y, CLIP4, JAKMIP1, DCLRE1C -> Complex 14755.1
ADM, RNF138, CHCHD1, NAP1L5, OR51M1 -> Complex 14756.1
AVPR1B, TMEM94, PPP4R4, RGS9BP, OR4N2 -> Complex 14757.1
MCM3, MCM4, MCM5, MCM7, MCM2, MCM6, GINS1, GINS4, GINS3, MCMBP, TIPIN, CLSPN, TIMELESS, GINS2 -> Complex 14758.1
LY86, ADAMTS14, ISCU -> Complex 14759.1
ADK, GOLGA2, TEX35, SLX4IP, DNAI3, GUCD1, GORASP1 -> Complex 14760.1
GLCE, MUL1, MTARC2, FAR2 -> Complex 14761.1
GPANK1, HDGFL3 -> Complex 14762.1
PDE5A, PLSCR3, AIPL1 -> Complex 14763.1
DUSP3, C6orf120, ADAM2 -> Complex 14764.1
ITPKB, PDE4B, PDE4D -> Complex 14765.1
HPN, GPC2, TM7SF3 -> Complex 14766.1
TFCP2, TPRG1L, TFCP2L1, UBP1 -> Complex 14767.1
